MNXR173083: (R)-Lactate:ferricytochrome-c-553 2-oxidoreductase

Reaction: (R)-lactate (MNXM1371362) + 2 Ferricytochrome c-553 (MNXM731984) = pyruvate (MNXM23) + 2 Ferrocytochrome c-553 (MNXM731985)
Not balanced or not checked.
Compounds:
- (R)-lactate (MNXM1371362; chebi:16004), C3H5O3, charge -1, SMILES C[C@@H](O)C(=O)[O-]
- Ferricytochrome c-553 (MNXM731984; seedM:cpd19010)
- pyruvate (MNXM23; chebi:15361), C3H3O3, charge -1, SMILES CC(=O)C(=O)[O-]
- Ferrocytochrome c-553 (MNXM731985; seedM:cpd19011)
EC numbers: 1.1.2.5 (D-lactate dehydrogenase (cytochrome c-553))

The same reaction in each source database:
- ModelSEED rxn15020 ((R)-Lactate:ferricytochrome-c-553 2-oxidoreductase; R00198): D-Lactate + 2 Ferricytochrome c-553 = Pyruvate + 2 Ferrocytochrome c-553
